L-Seryl-tRNA(Sec) (cpd15565) in ModelSEED biochemistry

formula C18H29NO18P2R3, charge -1, mass 611.0

KEGG C06481; BiGG sertrna_sec

Formed in:
- ATP + L-Serine + tRNA(SeCys) <=> PPi + AMP + L-Seryl-tRNA(Sec) (rxn09249, EC 6.1.1.11)
- ATP + L-Serine + tRNA(Sec) <=> PPi + AMP + L-Seryl-tRNA(Sec) (rxn11747, EC 6.1.1.11)
- ATP + L-Serine + tRNA(Sec) <=> 2 ADP + PPi + AMP + L-Seryl-tRNA(Sec) (rxn31730, EC 6.1.1.11)
Consumed in:
- Selenophosphate + L-Seryl-tRNA(Sec) <=> Phosphate + L-Selenocysteinyl-tRNA(Sec) (rxn09244, EC 2.9.1.1)
- ATP + L-Seryl-tRNA(Sec) <=> ADP + H+ + O-Phosphoseryl-tRNA(Sec) (rxn11751, EC 2.7.1.164)
- ATP + L-Seryl-tRNA(Sec) <=> ADP + O-phospho-L-seryl-tRNA(Sec) (rxn49665)